Possible Homo sapiens genes, matched automatically to the figure's text: CRP, IL1B, NLRP3
Possible Mus musculus genes, matched automatically to the figure's text: 106821731, Crp, Nlrp3

Caption: Single-nucleotide polymorphisms in the interleukin (IL)-1β/IL-6 signaling pathway contribute to atherosclerotic premature coronary artery disease (PCAD). The IL1-CCC, IL-6-147 g/c, and IL-17A polymorphisms are correlated with atherosclerosis and PCAD via their effects on the IL-1β/IL-6/C-reactive protein (CRP) inflammation pathway. Activation of the NLRP3 inflammasome results in the production of IL-1β and consequent downstream effects on IL-6 and CRP synthesis in the liver. IL-17 produced by activated T cells promotes the production of IL-6, which amplifies local inflammation.
Paper: Pathogenesis of premature coronary artery disease: Focus on risk factors and genetic variants. Haiming Wang, et al. Genes Dis. 2022 Mar;9(2):370-380. PMC8843894, F2
Pathway figure: Pathogenesis of premature coronary artery disease: Focus on risk factors and genetic variants
